Text mining of the figure suggests these Homo sapiens genes: CCL20, CXCL10, CXCL11, CXCL12, CXCL13, CXCL14, CXCL9, PF4, CXCL1, CXCL2, CXCL3, CXCL5, CXCL6, CXCL8, PPBP, IL17A, TNF, IL26, IFNL1, IL37, IL23A

Caption: A schematic diagram of the interleukin (IL)-23/helper T (Th)17 axis pathway. Environmental triggers and loss of tolerance induce initiation of psoriasis, with DCs triggering polarization and clonal expansion of T17 cells. Activated T17 cells secrete key cytokines such as IL-17, which trigger a feed-forward inflammatory response on epidermal keratinocytes in the skin. In turn, keratinocyte-derived CCL20 activates CCR6+ cells that induce IL-23-secreting TIP-DCs, which produces IL-17-secreting T cells that further promote inflammation.
Paper: The Role of Leptin in the Association between Obesity and Psoriasis. Jaehyeon Hwang, et al. Biomol Ther (Seoul). 2021 Jan 1;29(1):11-21. PMC7771847, F1
Pathway figure: Schematic diagram of the interleukin (IL)-23/helper T (Th)17 axis pathway
